Caption: lncRNAs-DEGs regulatory network of phenylpropanoid biosynthesis pathway. The size of the dot represents the number of DEGs: the larger the dot, the more DEGs. The wider the edge, the more DEGs are targeted by lncRNAs.
Paper: The Roles of microRNA-Long Non-coding RNA-mRNA Networks in the Regulation of Leaf and Flower Development in Liriodendron chinense. Zhonghua Tu, et al. Front Plant Sci. 2022;13:816875. PMC8829146, F6
Pathway figure: Roles of microRNA-Long Non-coding RNA-mRNA Networks in the Regulation of Leaf and Flower Development in Liriodendron chinense
